Organism: Pseudomonas aeruginosa (strain ATCC 15692 / DSM 22644 / CIP 104116 / JCM 14847 / LMG 12228 / 1C / PRS 101 / PAO1)

Member: Arginine--pyruvate transaminase AruH, gene aruH (PA4976), UniProt Q9HUI9, EC 2.6.1.84
  L-arginine + pyruvate = 5-guanidino-2-oxopentanoate + L-alanine [RHEA:13833] PMID:17416668
  Cofactors: pyridoxal 5'-phosphate
  Evidence for the pathway: experimental (PMID:17416668, PMID:17416670)
Member: Probable 2-ketoarginine decarboxylase AruI, gene aruI (PA4977), UniProt Q9HUI8, EC 4.1.1.75
  5-guanidino-2-oxopentanoate + H(+) = 4-guanidinobutanal + CO2 [RHEA:11340]
  Cofactors: thiamine diphosphate
  Evidence for the pathway: experimental (PMID:17416670)
Regulator: Transcriptional regulatory protein AruR, gene aruR (PA4983), UniProt Q9HUI2
  Location: Cytoplasm
  Function: Member of the two-component regulatory system AruS/AruR, which is involved in the regulation of the arginine transaminase (ATA) pathway in response to exogenous L-arginine. Regulates transcription of aruH and aruI.
  Evidence for the pathway: experimental (PMID:17416670)
Regulator: Sensor histidine kinase AruS, gene aruS (PA4982), UniProt Q9HUI3, EC 2.7.13.3
  ATP + protein L-histidine = ADP + protein N-phospho-L-histidine.
  Location: Cell membrane; Multi-pass membrane protein
  Function: Member of the two-component regulatory system AruS/AruR, which is involved in the regulation of the arginine transaminase (ATA) pathway in response to exogenous L-arginine. Probably functions as a sensor kinase that phosphorylates AruR.
  Evidence for the pathway: experimental (PMID:17416670)

Pathway: L-arginine degradation (amino-acid degradation) in Pseudomonas aeruginosa (strain ATCC 15692 / DSM 22644 / CIP 104116 / JCM 14847 / LMG 12228 / 1C / PRS 101 / PAO1).
